Contiguous Abcd1-Dxs1375e Deletion Syndrome
Organism: Homo sapiens
Source: DisGeNet, disease

Members (2):
- ABCD1, BCAP31